Organism: Streptococcaceae
Source: RegPrecise 3
Regulator type: Transcription factor
Regulation mode: repressor
Genomes: Streptococcus pyogenes M1 GAS (3 genes); Streptococcus pneumoniae TIGR4 (4 genes); Streptococcus agalactiae 2603V/R (4 genes); Streptococcus mutans UA159 (3 genes); Streptococcus uberis 0140J (4 genes); Streptococcus thermophilus CNRZ1066 (5 genes); Streptococcus mitis B6 (4 genes); Streptococcus sanguinis SK36 (4 genes); Streptococcus suis 05ZYH33 (4 genes); Streptococcus gordonii str. Challis substr. CH1 (3 genes); Streptococcus dysgalactiae subsp. equisimilis GGS_124 (4 genes); Streptococcus equi subsp. zooepidemicus MGCS10565 (3 genes); Streptococcus gallolyticus UCN34 (4 genes)
Most common sites: TCTGCAAAACGCTTGACATA, TATGTCAAGCGTTTGACATA, TATGTCAAACGCTTGACATA, TATGTCAAGCGTTTTGCAGA, TATGTCAAGCGCCTAACATA, TATGTTAGGCGCTTGACATA

Regulated gene orthologs, most conserved first:
- scrB (Sucrose-6-phosphate hydrolase (EC 3.2.1.26)): 13 of 13 genomes (SPy1816, SP_1724, SAG1691, SMU.1843, SUB1544, str1735, smi_1616, SSA_0455, SSU05_1818, SGO_1858, SDEG_1872, Sez_0362, GALLO_1893)
- scrR (Sucrose utilization regulator ScrR, LacI family): 13 of 13 genomes (SPy1817, SP_1725, SAG1692, SMU.1844, SUB1545, str1736, smi_1617, SSA_0454, SSU05_1819, SGO_1859, SDEG_1873, Sez_0361, GALLO_1894)
- scrA (Sucrose-specific PTS system, EIIABC component (EC 2.7.1.69)): 13 of 13 genomes (SPy1815, SP_1722, SAG1690, SMU.1841, SUB1543, str1734, smi_1615, SSA_0456, SSU05_1817, SGO_1857, SDEG_1871, Sez_0363, GALLO_1892)
- scrK (Fructokinase (EC 2.7.1.4)): 9 of 13 genomes (SP_1721, SAG1689, SUB1542, str1733, smi_1614, SSA_0457, SSU05_1816, SDEG_1870, GALLO_1891)

Regulog: ScrR - Streptococcaceae
Biological process: Sucrose utilization
Effector: Sucrose-6-phosphate
Regulator family: LacI
